Relations of Homo sapiens FUT9 in Recon X, through Pathway Commons
These relations were computed from reaction records, so a cited paper may support only one of the underlying steps.

FUT9 catalyses a step that follows the step catalysed by B3GNT3 [PMID 10072769, 10386598]; ST3GAL6 [PMID 10206952, 10386598].
FUT9 controls consumption of GDP-L-fucose(2-) [PMID 10386598]; alpha-L-Fuc-(1->2)-beta-D-Gal-(1->4)-beta-D-GlcNAc-(1->3)-[alpha-L-Fuc-(1->2)-beta-D-Gal-(1->4)-beta-D-GlcNAc-(1->6)]-beta-D-Gal-(1->4)-beta-D-GlcNAc-(1->3)-beta-D-Gal-(1->4)-beta-D-Glc-(1<->1')-Cer [PMID 10386598]; alpha-L-Fuc-(1->2)-beta-D-Gal-(1->4)-beta-D-GlcNAc-(1->3)-beta-D-Gal-(1->4)-beta-D-Glc-(1->1')-Cer [PMID 10386598]; alpha-L-Fuc-(1->2)-beta-D-Gal-(1->4)-beta-D-GlcNAc-(1->3)-beta-D-Gal-(1->4)-beta-D-GlcNAc-(1->3)-beta-D-Gal-(1->4)-beta-D-Glc-(1->1')-Cer [PMID 10386598]; alpha-Neup5NAc-(2->3)-beta-D-Galp-(1->4)-beta-D-GlcpNAc-(1->3)-beta-D-Galp-(1->4)-beta-D-Glcp-(1<->1')-Cer [PMID 10386598]; beta-D-Gal-(1->4)-[alpha-L-Fuc-(1->3)]-beta-D-GlcNAc-(1->3)-beta-D-Gal-(1->4)-beta-D-GlcNAc-(1->3)-beta-D-Gal-(1->4)-beta-D-Glc-(1<->1')-Cer [PMID 10386598]; beta-D-Gal-(1->4)-beta-D-GlcNAc-(1->3)-[alpha-L-Fuc-(1->2)-beta-D-Gal-(1->4)-beta-D-GlcNAc-(1->6)]-beta-D-Gal-(1->4)-beta-D-GlcNAc-(1->3)-beta-D-Gal-(1->4)-beta-D-Glc-(1<->1')-Cer [PMID 10386598]; beta-D-Gal-(1->4)-beta-D-GlcNAc-(1->3)-beta-D-Gal-(1->4)-beta-D-GlcNAc-(1->3)-beta-D-Gal-(1->4)-beta-D-GlcNAc-(1->3)-beta-D-Gal-(1->4)-beta-D-Glc-(1<->1')-Cer [PMID 10386598]; beta-D-galactosyl-(1->4)-N-acetyl-beta-D-glucosaminyl-(1->3)-beta-D-galactosyl-(1->4)-beta-D-glucosylceramide [PMID 10386598]; poly(N-acetyllactosamine) [PMID 10386598].
FUT9 controls production of alpha-L-Fuc-(1->2)-beta-D-Gal-(1->4)-[alpha-L-Fuc-(1->3)]-beta-D-GlcNAc-(1->3)-beta-D-Gal-(1->4)-beta-D-Glc-(1->1')-Cer [PMID 10386598]; alpha-L-Fuc-(1->2)-beta-D-Gal-(1->4)-beta-D-GlcNAc-(1->3)-[alpha-L-Fuc-(1->2)-beta-D-Gal-(1->4)-beta-D-GlcNAc-(1->6)]-beta-D-Gal-(1->4)-beta-D-GlcNAc-(1->3)-beta-D-Gal-(1->4)-beta-D-Glc-(1<->1')-Cer [PMID 10386598]; alpha-Neu5Ac-(2->3)-beta-D-Gal (1->4)-[alpha-L-Fuc-(1->3)]-beta-D-GlcNAc-(1->3)-beta-D-Gal-(1->4)-beta-D-Glc-(1<->1')-Cer [PMID 10386598]; beta-D-Gal-(1->4)-[alpha-L-Fuc-(1->3)]-beta-D-GlcNAc-(1->3)-beta-D-Gal-(1->4)-beta-D-GlcNAc-(1->3)-beta-D-Gal-(1->4)-beta-D-Glc-(1<->1')-Cer [PMID 10386598]; beta-D-Gal-(1->4)-beta-D-GlcNAc-(1->3)-[alpha-L-Fuc-(1->2)-beta-D-Gal-(1->4)-beta-D-GlcNAc-(1->6)]-beta-D-Gal-(1->4)-beta-D-GlcNAc-(1->3)-beta-D-Gal-(1->4)-beta-D-Glc-(1<->1')-Cer [PMID 10386598]; beta-D-Gal-(1->4)-beta-D-GlcNAc-(1->3)-beta-D-Gal-(1->4)-[alpha-L-Fuc-(1->3)]-beta-D-GlcNAc-(1->3)-beta-D-Gal-(1->4)-beta-D-Glc-(1<->1')-Cer [PMID 10386598].